Organism: Homo sapiens
Source: CORUM
Cell line: HEK93T cells
Purification: fluorescence polarization spectroscopy
Reference: PMID 25944901

Subunits (2):
- MGAT5 (alpha-1,6-mannosylglycoprotein 6-beta-N-acetylglucosaminyltransferase): Alpha-1,6-mannosylglycoprotein 6-beta-N-acetylglucosaminyltransferase A
- SLC35A3 (solute carrier family 35 member A3): UDP-N-acetylglucosamine transporter

Complex: MAGT5-SLC35A3 complex
Synonyms: MAGT5-NGT complex
Functions: Golgi membrane; UDP-N-acetylglucosamine transmembrane transport
